Curated chemical-gene interactions, Comparative Toxicogenomics Database (part 2 of 2)
Organism: Homo sapiens

- the compound inhibits the reaction [Uric Acid promotes the reaction [PYCARD protein binds to PYCARD protein]] (PMID 29960001)
- the compound inhibits the reaction [Tetradecanoylphorbol Acetate results in increased expression of and results in increased activity of RELA protein] (PMID 22634262)
- the compound inhibits the reaction [TNF protein affects the localization of RELA protein] (PMID 15113938, 24148603)
- the compound inhibits the reaction [TNF protein results in increased expression of SELE mRNA] (PMID 15113938)
- the compound inhibits the reaction [TNF protein results in increased expression of SELE protein] (PMID 15113938, 16987811)
- the compound inhibits the reaction [SLC2A1 protein results in increased uptake of 2-(N-(7-nitrobenz-2-oxa-1,3-diazol-4-yl)amino)-2-deoxyglucose] (PMID 36870413)
- [the compound co-treated with Oxygen deficiency] results in decreased expression of SLC2A3 mRNA (PMID 20153296)
- the compound analog inhibits the reaction [SLC5A1 protein results in increased uptake of methylglucoside] (PMID 17495124)
- the compound inhibits the reaction [SLCO1B1 protein results in increased import of Atorvastatin] (PMID 22394605)
- the compound inhibits the reaction [SLCO1B1 protein results in increased import of Sulfobromophthalein] (PMID 22394605)
- the compound inhibits the reaction [SLCO1B3 protein results in increased import of Sulfobromophthalein] (PMID 22394605)
- the compound inhibits the reaction [Oxygen deficiency results in increased phosphorylation of STAT3 protein] (PMID 20153296)
- SULT1A1 protein SNP results in increased sulfation of the compound (PMID 17293380)
- the compound inhibits the reaction [Progesterone results in increased expression of SULT1E1 mRNA] (PMID 22414680)
- the compound inhibits the reaction [Uric Acid results in increased phosphorylation of SYK protein] (PMID 29960001)
- the compound binds to and results in increased activity of THRA protein (PMID 33049310)
- the compound binds to and results in increased activity of THRB protein (PMID 33049310)
- the compound inhibits the reaction [Lipopolysaccharides results in increased expression of TLR4 protein] (PMID 36350155)
- TLR4 protein inhibits the reaction [the compound inhibits the reaction [Lipopolysaccharides results in increased expression of TNF protein]] (PMID 36350155)
- TLR4 protein inhibits the reaction [the compound inhibits the reaction [Lipopolysaccharides results in increased expression of TRAF6 protein]] (PMID 36350155)
- the compound analog inhibits the reaction [Acrolein promotes the reaction [Lipopolysaccharides results in increased expression of TNF mRNA]] (PMID 36055550)
- the compound analog inhibits the reaction [Lipopolysaccharides promotes the reaction [Acrolein results in increased expression of TNF mRNA]] (PMID 36055550)
- the compound inhibits the reaction [Acrolein promotes the reaction [Lipopolysaccharides results in increased expression of TNF mRNA]] (PMID 36055550)
- the compound inhibits the reaction [Lipopolysaccharides promotes the reaction [Acrolein results in increased expression of TNF mRNA]] (PMID 36055550)
- the compound inhibits the reaction [Lipopolysaccharides results in increased expression of TNF protein] (PMID 36350155)
- the compound inhibits the reaction [nickel chloride results in increased expression of TNF protein] (PMID 30016632)
- the compound inhibits the reaction [TNF protein results in increased expression of VCAM1 mRNA] (PMID 15113938)
- the compound inhibits the reaction [TNF protein results in increased expression of VCAM1 protein] (PMID 15113938, 16987811)
- TNFSF10 protein results in increased susceptibility to the compound (PMID 29247770)
- the compound inhibits the reaction [Lipopolysaccharides results in increased expression of TRAF6 protein] (PMID 36350155)
- 2-(2-amino-3-methoxyphenyl)-4H-1-benzopyran-4-one promotes the reaction [the compound results in increased expression of UGT1A1 mRNA] (PMID 15090468)
- [sulforaphane co-treated with the compound] results in increased expression of UGT1A1 mRNA (PMID 15090468)
- UGT1A1 protein results in increased glucuronidation of the compound (PMID 14557274)
- UGT1A10 protein results in increased glucuronidation of the compound (PMID 14557274)
- UGT1A7 protein results in increased glucuronidation of the compound (PMID 14557274)
- UGT1A8 protein results in increased glucuronidation of the compound (PMID 14557274)
- UGT1A9 protein results in increased glucuronidation of the compound (PMID 14557274)
- UGT2B15 protein results in increased metabolism of the compound (PMID 7835232)
- [the compound co-treated with Oxygen deficiency] affects the expression of VEGFA mRNA (PMID 35513012)
- [the compound co-treated with Oxygen deficiency] affects the expression of VEGFA protein (PMID 35513012)
- the compound inhibits the reaction [Oxygen deficiency results in increased expression of VEGFA mRNA] (PMID 20153296)
- the compound inhibits the reaction [Oxygen deficiency results in increased secretion of VEGFA protein] (PMID 20153296)

Effects on cell and tissue processes:
- the compound results in decreased activation of protein kinase B activity, in Neuroglia, Cell Line, Tumor (PMID 27468969)
- the compound results in decreased angiogenesis, in Lung, Cell Line, Tumor (PMID 35513012)
- the compound results in decreased angiogenesis, in Lung, Epithelial Cells, Cell Line, Tumor (PMID 35513012)
- [TNFSF10 protein results in increased susceptibility to the compound] which results in increased apoptotic DNA fragmentation, in Liver, Cell Line, Tumor (PMID 29247770)
- [TNFSF10 protein results in increased susceptibility to the compound] which results in increased apoptotic DNA fragmentation, in Hep G2 Cells (PMID 29247770)
- 3-methyladenine promotes the reaction [[TNFSF10 protein results in increased susceptibility to the compound] which results in increased apoptotic process], in Liver, Cell Line, Tumor (PMID 29247770)
- Acetylcysteine promotes the reaction [[TNFSF10 protein results in increased susceptibility to the compound] which results in increased apoptotic process], in Liver, Cell Line, Tumor (PMID 29247770)
- [the compound co-treated with Gemcitabine] results in increased apoptotic process, in Pancreas, Cell Line, Tumor (PMID 19142175)
- the compound promotes the reaction [Fluorouracil results in increased apoptotic process], in Breast, Cell Line, Tumor (PMID 19885610)
- the compound results in increased apoptotic process, in Pancreas, Cell Line, Tumor (PMID 24148603)
- the compound results in increased apoptotic process, in Brain, Cell Line, Tumor (PMID 26408079)
- the compound results in increased apoptotic process, in Liver, Cell Line, Tumor (PMID 29191453)
- benzyloxycarbonyl-valyl-alanyl-aspartic acid analog inhibits the reaction [[TNFSF10 protein results in increased susceptibility to the compound] which results in increased apoptotic process], in Liver, Cell Line, Tumor (PMID 29247770)
- Glutathione promotes the reaction [[TNFSF10 protein results in increased susceptibility to the compound] which results in increased apoptotic process], in Liver, Cell Line, Tumor (PMID 29247770)
- Sirolimus promotes the reaction [[TNFSF10 protein results in increased susceptibility to the compound] which results in increased apoptotic process], in Liver, Cell Line, Tumor (PMID 29247770)
- TNFRSF10B protein affects the reaction [[TNFSF10 protein results in increased susceptibility to the compound] which results in increased apoptotic process], in Liver, Cell Line, Tumor (PMID 29247770)
- [TNFSF10 protein results in increased susceptibility to the compound] which results in increased apoptotic process, in Liver, Cell Line, Tumor (PMID 29247770)
- [the compound results in increased susceptibility to Doxorubicin] which results in decreased autophagy, in Liver, Cell Line, Tumor (PMID 29191453)
- the compound results in decreased cell-abiotic substrate adhesion, in Brain, Pericytes (PMID 35513012)
- the compound inhibits the reaction [[[Copper Sulfate results in increased lipoprotein oxidation] which results in increased endothelial cell activation] which results in increased cell-cell adhesion], in Monocytes, Cell Line (PMID 17313705)
- the compound results in decreased cell chemotaxis, in Human Umbilical Vein Endothelial Cells (PMID 35513012)
- the compound results in decreased cell chemotaxis, in Microvessels, Endothelial Cells, Cell Line (PMID 35513012)
- [the compound co-treated with Gemcitabine] results in decreased cell cycle, in Pancreas, Cell Line, Tumor (PMID 19142175)
- the compound inhibits the reaction [nickel chloride results in increased cell migration], in A549 Cells (PMID 30016632)
- the compound inhibits the reaction [nickel chloride results in increased cell migration], in Lung, Cell Line, Tumor (PMID 30016632)
- the compound results in decreased cell migration, in Brain, Cell Line, Tumor (PMID 26408079)
- 3-(4-methylphenylsulfonyl)-2-propenenitrile inhibits the reaction [the compound results in decreased cell population proliferation], in Pancreas, Cell Line, Tumor (PMID 24148603)
- Acetylcysteine promotes the reaction [[TNFSF10 protein results in increased susceptibility to the compound] which results in decreased cell population proliferation], in Liver, Cell Line, Tumor (PMID 29247770)
- [the compound co-treated with Gemcitabine] results in decreased cell population proliferation, in Pancreas, Cell Line, Tumor (PMID 19142175)
- the compound promotes the reaction [Fluorouracil results in decreased cell population proliferation], in Breast, Cell Line, Tumor (PMID 19885610)
- the compound results in decreased cell population proliferation, in Pancreas, Cell Line, Tumor (PMID 19142175, 24148603)
- the compound results in decreased cell population proliferation, in K562 Cells (PMID 25058688)
- the compound results in decreased cell population proliferation, in Hep G2 Cells (PMID 19958256)
- the compound results in decreased cell population proliferation, in Breast, Cell Line, Tumor (PMID 26872304)
- the compound results in decreased cell population proliferation, in Liver, Cell Line, Tumor (PMID 29191453)
- Glutathione promotes the reaction [[TNFSF10 protein results in increased susceptibility to the compound] which results in decreased cell population proliferation], in Liver, Cell Line, Tumor (PMID 29247770)
- IKBKB protein inhibits the reaction [the compound results in decreased cell population proliferation], in Pancreas, Cell Line, Tumor (PMID 24148603)
- [TNFSF10 protein results in increased susceptibility to the compound] which results in decreased cell population proliferation, in Liver, Cell Line, Tumor (PMID 29247770)
- the compound analog inhibits the reaction [Acrolein results in decreased cellular metabolic process], in Human Umbilical Vein Endothelial Cells (PMID 36055550)
- the compound inhibits the reaction [Acrolein results in decreased cellular metabolic process], in Human Umbilical Vein Endothelial Cells (PMID 36055550)
- the compound results in decreased cellular response to reactive oxygen species, in Human Umbilical Vein Endothelial Cells, Cell Line (PMID 22683914)
- [the compound results in decreased cellular response to reactive oxygen species] which affects the localization of RELA protein, in Human Umbilical Vein Endothelial Cells, Cell Line (PMID 22683914)
- [the compound results in decreased cellular response to reactive oxygen species] which results in decreased expression of ICAM1 mRNA, in Human Umbilical Vein Endothelial Cells, Cell Line (PMID 22683914)
- [the compound results in decreased cellular response to reactive oxygen species] which results in decreased expression of MMP1 mRNA, in Human Umbilical Vein Endothelial Cells, Cell Line (PMID 22683914)
- [the compound results in decreased cellular response to reactive oxygen species] which results in decreased expression of MMP2 mRNA, in Human Umbilical Vein Endothelial Cells, Cell Line (PMID 22683914)
- [the compound results in decreased cellular response to reactive oxygen species] which results in decreased expression of MMP9 mRNA, in Human Umbilical Vein Endothelial Cells, Cell Line (PMID 22683914)
- [the compound results in decreased cellular response to reactive oxygen species] which results in decreased expression of SELE mRNA, in Human Umbilical Vein Endothelial Cells, Cell Line (PMID 22683914)
- [the compound results in decreased cellular response to reactive oxygen species] which results in decreased expression of VCAM1 mRNA, in Human Umbilical Vein Endothelial Cells, Cell Line (PMID 22683914)
- [the compound results in decreased cellular response to reactive oxygen species] which results in decreased positive regulation of cell death, in Human Umbilical Vein Endothelial Cells, Cell Line (PMID 22683914)
- [the compound results in decreased cellular response to reactive oxygen species] which results in decreased positive regulation of NF-kappaB transcription factor activity, in Human Umbilical Vein Endothelial Cells, Cell Line (PMID 22683914)
- [the compound results in decreased cellular response to reactive oxygen species] which results in decreased positive regulation of NIK/NF-kappaB signaling, in Human Umbilical Vein Endothelial Cells, Cell Line (PMID 22683914)
- [[the compound results in decreased cellular response to reactive oxygen species] which results in decreased positive regulation of NIK/NF-kappaB signaling] which affects the localization of RELA protein, in Human Umbilical Vein Endothelial Cells, Cell Line (PMID 22683914)
- [the compound results in decreased cellular response to reactive oxygen species] which results in decreased positive regulation of p38MAPK cascade, in Human Umbilical Vein Endothelial Cells, Cell Line (PMID 22683914)
- the compound inhibits the reaction [[[Copper Sulfate results in increased lipoprotein oxidation] which results in increased endothelial cell activation] which results in increased expression of VCAM1 protein], in Human Umbilical Vein Endothelial Cells (PMID 17313705)
- the compound results in increased erythrocyte differentiation, in K562 Cells (PMID 25058688)
- the compound results in decreased histone deacetylase activity, in Breast, Cell Line, Tumor (PMID 26872304)
- the compound results in increased histone H3 acetylation, in Breast, Cell Line, Tumor (PMID 26872304)
- the compound results in decreased isocitrate dehydrogenase (NAD+) activity, in Embryo, Mammalian, Cell Line, Tumor (PMID 26961604)
- the compound results in increased necrotic cell death, in Lung, Cell Line, Tumor (PMID 35513012)
- the compound results in increased negative regulation of cell migration, in Thyroid Gland, Cell Line, Tumor (PMID 37437745)
- the compound inhibits the reaction [Lipopolysaccharides results in increased negative regulation of cell population proliferation], in Mast Cells, Cell Line, Tumor (PMID 36350155)
- the compound results in increased negative regulation of cell population proliferation, in Mast Cells, Cell Line, Tumor (PMID 36350155)
- TLR4 protein inhibits the reaction [the compound inhibits the reaction [Lipopolysaccharides results in increased negative regulation of cell population proliferation]], in Mast Cells, Cell Line, Tumor (PMID 36350155)
- the compound results in increased negative regulation of glucose import, in Thyroid Gland, Cell Line, Tumor (PMID 37437745)
- the compound results in decreased negative regulation of mitotic cell cycle, in Breast, Cell Line, Tumor (PMID 26872304)
- the compound results in increased negative regulation of mitotic cell cycle, in Embryo, Mammalian, Cell Line, Tumor (PMID 26961604)
- the compound inhibits the reaction [alanyl-tyrosyl-prolyl-glycyl-lysyl-phenylalanine results in increased peptidyl-tyrosine phosphorylation], in Blood Platelets (PMID 19814731)
- the compound inhibits the reaction [F2 protein results in increased peptidyl-tyrosine phosphorylation], in Blood Platelets (PMID 19814731)
- the compound inhibits the reaction [TFLLRNPNDK-NH2 results in increased peptidyl-tyrosine phosphorylation], in Blood Platelets (PMID 19814731)
- the compound inhibits the reaction [alanyl-tyrosyl-prolyl-glycyl-lysyl-phenylalanine results in increased platelet aggregation], in Blood (PMID 19814731)
- the compound inhibits the reaction [[alanyl-tyrosyl-prolyl-glycyl-lysyl-phenylalanine results in increased platelet aggregation] which results in increased secretion of Serotonin], in Blood (PMID 19814731)
- the compound inhibits the reaction [F2 protein results in increased platelet aggregation], in Blood (PMID 19814731)
- the compound inhibits the reaction [[F2 protein results in increased platelet aggregation] which results in increased secretion of Serotonin], in Blood (PMID 19814731)
- the compound inhibits the reaction [TFLLRNPNDK-NH2 results in increased platelet aggregation], in Blood (PMID 19814731)
- the compound inhibits the reaction [[TFLLRNPNDK-NH2 results in increased platelet aggregation] which results in increased secretion of Serotonin], in Blood (PMID 19814731)
- [Polylactic Acid-Polyglycolic Acid Copolymer co-treated with the compound] affects positive regulation of apoptotic DNA fragmentation, in Skin, Cell Line, Tumor (PMID 24070738)
- the compound inhibits the reaction [Lipopolysaccharides results in increased positive regulation of apoptotic process], in Mast Cells, Cell Line, Tumor (PMID 36350155)
- the compound results in increased positive regulation of apoptotic process, in Thyroid Gland, Cell Line, Tumor (PMID 37437745)
- [Polylactic Acid-Polyglycolic Acid Copolymer co-treated with the compound] affects positive regulation of apoptotic process, in Skin, Cell Line, Tumor (PMID 24070738)
- TLR4 protein inhibits the reaction [the compound inhibits the reaction [Lipopolysaccharides results in increased positive regulation of apoptotic process]], in Mast Cells, Cell Line, Tumor (PMID 36350155)
- the compound results in decreased positive regulation of cell migration, in Neuroglia, Cell Line, Tumor (PMID 27468969)
- the compound results in increased positive regulation of cell population proliferation, in Mammary Glands, Human, Cell Line, Tumor (PMID 28396216)
- the compound inhibits the reaction [p-Methoxy-N-methylphenethylamine results in increased positive regulation of histamine secretion by mast cell], in Mast Cells, Cell Line, Tumor (PMID 36350155)
- the compound results in increased positive regulation of intracellular estrogen receptor signaling pathway, in Mammary Glands, Human, Cell Line, Tumor (PMID 28396216)
- [the compound results in increased activity of ESR1 protein] promotes the reaction [NGF protein results in increased positive regulation of neuron projection development], in PC12 Cells (PMID 28396216)
- the compound inhibits the reaction [Adenosine Triphosphate results in increased positive regulation of NLRP3 inflammasome complex assembly], in THP-1 Cells (PMID 29960001)
- the compound inhibits the reaction [Uric Acid results in increased positive regulation of NLRP3 inflammasome complex assembly], in THP-1 Cells (PMID 29960001)
- the compound inhibits the reaction [Poly dA-dT results in increased positive regulation of protein-containing complex assembly], in THP-1 Cells (PMID 29960001)
- the compound inhibits the reaction [[Poly dA-dT results in increased positive regulation of protein-containing complex assembly] promotes the reaction [AIM2 protein binds to PYCARD protein binds to CASP1 protein]], in THP-1 Cells (PMID 29960001)
- the compound inhibits the reaction [[Uric Acid promotes the reaction [PYCARD protein binds to PYCARD protein]] which results in increased positive regulation of protein homooligomerization], in THP-1 Cells (PMID 29960001)
- the compound inhibits the reaction [Lipopolysaccharides results in increased positive regulation of protein localization to nucleus], in Mast Cells, Cell Line, Tumor (PMID 36350155)
- the compound inhibits the reaction [[Lipopolysaccharides results in increased positive regulation of protein localization to nucleus] which affects the localization of RELA protein], in Mast Cells, Cell Line, Tumor (PMID 36350155)
- TLR4 protein inhibits the reaction [the compound inhibits the reaction [[Lipopolysaccharides results in increased positive regulation of protein localization to nucleus] which affects the localization of RELA protein]], in Mast Cells, Cell Line, Tumor (PMID 36350155)
- the compound results in decreased positive regulation of stem cell population maintenance, in Neuroglia, Cell Line, Tumor (PMID 27468969)
- the compound results in decreased positive regulation of stem cell proliferation, in Neuroglia, Cell Line, Tumor (PMID 27468969)
- the compound inhibits the reaction [Tetradecanoylphorbol Acetate results in increased prostaglandin biosynthetic process], in Colon, Epithelial Cells, Cell Line, Transformed (PMID 16552572)
- the compound results in decreased prostaglandin biosynthetic process, in Colon, Cell Line, Tumor (PMID 16552572)
- the compound results in decreased reactive oxygen species biosynthetic process, in Hep G2 Cells (PMID 19958256)
- the compound results in increased reactive oxygen species biosynthetic process, in Liver, Cell Line, Tumor (PMID 29247770)
- the compound analog inhibits the reaction [Acrolein promotes the reaction [[Lipopolysaccharides affects reactive oxygen species metabolic process] which results in increased abundance of Reactive Oxygen Species]], in Human Umbilical Vein Endothelial Cells, Intracellular Space (PMID 36055550)
- the compound analog inhibits the reaction [Lipopolysaccharides promotes the reaction [[Acrolein affects reactive oxygen species metabolic process] which results in increased abundance of Reactive Oxygen Species]], in Human Umbilical Vein Endothelial Cells, Intracellular Space (PMID 36055550)
- the compound inhibits the reaction [Acrolein promotes the reaction [[Lipopolysaccharides affects reactive oxygen species metabolic process] which results in increased abundance of Reactive Oxygen Species]], in Human Umbilical Vein Endothelial Cells, Intracellular Space (PMID 36055550)
- the compound inhibits the reaction [Lipopolysaccharides promotes the reaction [[Acrolein affects reactive oxygen species metabolic process] which results in increased abundance of Reactive Oxygen Species]], in Human Umbilical Vein Endothelial Cells, Intracellular Space (PMID 36055550)
- [Polylactic Acid-Polyglycolic Acid Copolymer co-treated with the compound] affects reactive oxygen species metabolic process, in Skin, Cell Line, Tumor (PMID 24070738)
- the compound inhibits the reaction [alanyl-tyrosyl-prolyl-glycyl-lysyl-phenylalanine results in increased release of sequestered calcium ion into cytosol], in Blood Platelets (PMID 19814731)
- the compound inhibits the reaction [TFLLRNPNDK-NH2 results in increased release of sequestered calcium ion into cytosol], in Blood Platelets (PMID 19814731)
- [Polylactic Acid-Polyglycolic Acid Copolymer co-treated with the compound] affects response to oxidative stress, in Skin, Cell Line, Tumor (PMID 24070738)
- the compound results in decreased tube formation, in Human Umbilical Vein Endothelial Cells (PMID 35513012)
- the compound results in decreased tube formation, in Microvessels, Endothelial Cells, Cell Line (PMID 35513012)
- the compound results in decreased wound healing, spreading of cells, in Human Umbilical Vein Endothelial Cells (PMID 35513012)
- the compound results in decreased wound healing, spreading of cells, in Microvessels, Endothelial Cells, Cell Line (PMID 35513012)

Compound: Apigenin (MeSH D047310)
